References for The Ca2+ Channel Auxiliary Subunit β Types 1-4 (CCA-β) Family (TC 8.A.22)

Buraei, Z. and J. Yang. (2010). The ß subunit of voltage-gated Ca2+ channels. Physiol. Rev. 90: 1461-1506.
Dolphin, A.C., C.N. Wyatt, J. Richards, R.E. Beattie, P. Craig, J.H. Lee, L.L. Cribbs, S.G. Volsen, and E. Perez-Reyes. (1999). The effect of α2δ and other accessory subunits on expression and properties of the calcium channel α1γ. J. Physiol. 519: 35-45.
Erdogmus, S., A.R. Concepcion, M. Yamashita, I. Sidhu, A.Y. Tao, W. Li, P.P. Rocha, B. Huang, R. Garippa, B. Lee, A. Lee, J.W. Hell, R.S. Lewis, M. Prakriya, and S. Feske. (2022). Cavβ1 regulates T cell expansion and apoptosis independently of voltage-gated Ca channel function. Nat Commun 13: 2033.
Fitzgerald, E.M. (2002). The presence of Ca2+ channel β-subunit is required for mitogen-activated protein kinase (MAPK)-dependent modulation of α1β Ca2+ channels in COS-7 cells. J. Physiol. 543: 425-437.
Hanlon, M.R., and B.A. Wallace. (2002). Structure and function of voltage-dependent ion channel regulatory β subunits. Biochemistry 41: 2886-2894.
Helton, T.D. and W.A. Horne. (2002). Alternative splicing of the beta 4 subunit has alpha1 subunit subtype-specific effects on Ca2+ channel gating. J. Neurosci. 22: 1573-1582.
Kraft, J., A. Braun, S. Awasthi, G. Panagiotaropoulou, M. Schipper, N. Bell, D. Posthuma, A.F. Pardiñas, , S. Ripke, and K. Heilbron. (2024). Identifying drug targets for schizophrenia through gene prioritization. medRxiv.
Lao, Q.Z., E. Kobrinsky, Z. Liu, and N.M. Soldatov. (2010). Oligomerization of Cavbeta subunits is an essential correlate of Ca2+ channel activity. FASEB J. 24: 5013-5023.
Li, J., D.J. Callaway, and Z. Bu. (2009). Ezrin induces long-range interdomain allostery in the scaffolding protein NHERF1. J. Mol. Biol. 392: 166-180.
Masuelli, S., S. Real, P. McMillen, M. Oudin, M. Levin, and M. Roqué. (2023). The Yin and Yang of Breast Cancer: Ion Channels as Determinants of Left-Right Functional Differences. Int J Mol Sci 24:.
Parker, E.M., N.L. Kindja, R.A. DeGiosio, R.B. Salisbury, J.M. Krivinko, C.E.J. Cheetham, M.L. MacDonald, W. Fan, B. Cheng, and R.A. Sweet. (2024). Impacts of CACNB4 overexpression on dendritic spine density in both sexes and relevance to schizophrenia. Transl Psychiatry 14: 484.
Van Petegem, F., K.A. Clark, F.C. Chatelain, and D.L. Minor, Jr. (2004). Structure of a complex between a voltage-gated calcium channel β-subunit and an α-subunit domain. Nature 429: 671-675.